Pathway: L-threonine biosynthesis
Organism: Trichophyton rubrum (strain ATCC MYA-4607 / CBS 118892) (Athlete's foot fungus)

Class: Amino-acid biosynthesis

Sub-pathway: L-threonine from L-aspartate
Step 2 of 5: Aspartate-semialdehyde dehydrogenase, gene TERG_03598, UniProt A0A080WMA9, EC 1.2.1.11
  4-phospho-L-aspartate + NADPH + H(+) => L-aspartate 4-semialdehyde + phosphate + NADP(+) [RHEA:24284] PMID:26869335
  Location: Cytoplasm, cytosol. Nucleus
  Evidence for the pathway: experimental (PMID:26869335)
